Curated chemical-gene interactions, Comparative Toxicogenomics Database
Organism: Homo sapiens

The compound analog results in decreased activity of protein:
- POLK (PMID 28823149)

Interactions in context:
- SLC28A2 protein results in increased transport of the compound (PMID 10087507)

Effects on cell and tissue processes:
- [sodium arsenite affects adenosine metabolic process] which results in increased abundance of the compound, in Hep G2 Cells (PMID 38734222)
- the compound analog results in decreased DNA-templated DNA replication (PMID 28823149)
- the compound analog results in increased error-prone translesion synthesis (PMID 28823149)

Compound: Deoxyadenosines (MeSH D003839)
